# GD1a
KEGG glycan G00127
Also called: (Gal)2 (GalNAc)1 (Glc)1 (Neu5Ac)2 (Cer)1

Properties
* Mass: 1272.1 (Cer)
* Composition: (Gal)2 (GalNAc)1 (Glc)1 (Neu5Ac)2 (Cer)1

Reactions
* CMP-N-acetylneuraminate + GM1b <=> CMP + GD1a (R05959, EC 2.4.3.7)

Pathways
* Glycosphingolipid biosynthesis - ganglio series (map00604)
* Metabolic pathways (map01100)

Classification
* Lipids > SP  Sphingolipids > SP06 Acidic glycosphingolipids > SP0601 Gangliosides
* Cancer-associated carbohydrates [br08441.html] > Glycosphingolipid

Cross-references
* CCSD:  1086 1087 1088 6588 6816 15941 17797 18551 18653 18891 20989
* 21591 21942 22741 29791 32070 33627 36453 36493 36574 38676
* 39530 40751 44832 44964 45377 47178 47885 47926 48581
* GlycomeDB: 2352
* JCGGDB: JCGG-STR014560
* LipidBank: GSG1234 GSG3013

References
* Saito S et al. Common tetrasaccharide epitope NeuAc alpha 2-->3Gal beta 1-->3(Neu-Ac alpha 2-->6)GalNAc, presented by different carrier glycosylceramides or O-linked peptides, is recognized by different antibodies and ligands having distinct specificities. J Biol Chem 269:5644-52 (1994) PMID:7509790
